DLGAP3: innate immunity interactions
Curated in InnateDB. Organism: Homo sapiens.

- PLCG1 interacts with DLGAP3 (physical association). peptide array, PMID 17474147